Lipid IV(A) biosynthesis in Salmonella agona (strain SL483)

Class: Glycolipid biosynthesis

Sub-pathway: lipid IV(A) from (3R)-3-hydroxytetradecanoyl-[acyl-carrier-protein] and UDP-N-acetyl-alpha-D-glucosamine
Step 1 of 6: Acyl-[acyl-carrier-protein]--UDP-N-acetylglucosamine O-acyltransferase, gene lpxA (SeAg_B0269), UniProt B5F8U2, EC 2.3.1.129
  a (3R)-hydroxyacyl-[ACP] + UDP-N-acetyl-alpha-D-glucosamine = a UDP-3-O-[(3R)-3-hydroxyacyl]-N-acetyl-alpha-D-glucosamine + holo-[ACP] [RHEA:67812]
  Location: Cytoplasm
  Evidence for the pathway: by sequence model
Step 2 of 6: UDP-3-O-acyl-N-acetylglucosamine deacetylase, gene lpxC (SeAg_B0151), UniProt B5F7X0, EC 3.5.1.108
  a UDP-3-O-[(3R)-3-hydroxyacyl]-N-acetyl-alpha-D-glucosamine + H2O = a UDP-3-O-[(3R)-3-hydroxyacyl]-alpha-D-glucosamine + acetate [RHEA:67816]
  Cofactors: Zn(2+)
  Evidence for the pathway: by sequence model
Step 4 of 6: UDP-2,3-diacylglucosamine hydrolase, gene lpxH (SeAg_B0581), UniProt B5EYD5, EC 3.6.1.54
  UDP-2-N,3-O-bis[(3R)-3-hydroxytetradecanoyl]-alpha-D-glucosamine + H2O = 2-N,3-O-bis[(3R)-3-hydroxytetradecanoyl]-alpha-D-glucosaminyl 1-phosphate + UMP + 2 H(+) [RHEA:25213]
  Cofactors: Mn(2+)
  Location: Cell inner membrane; Peripheral membrane protein; Cytoplasmic side
  Evidence for the pathway: by sequence model
Step 5 of 6: Lipid-A-disaccharide synthase, gene lpxB (SeAg_B0270), UniProt B5F8U3, EC 2.4.1.182
  2-N,3-O-bis[(3R)-3-hydroxytetradecanoyl]-alpha-D-glucosaminyl 1-phosphate + UDP-2-N,3-O-bis[(3R)-3-hydroxytetradecanoyl]-alpha-D-glucosamine = lipid A disaccharide (E. coli) + UDP + H(+) [RHEA:22668]
  a lipid X + a UDP-2-N,3-O-bis[(3R)-3-hydroxyacyl]-alpha-D-glucosamine = a lipid A disaccharide + UDP + H(+) [RHEA:67828]
  Evidence for the pathway: by sequence model
Step 6 of 6: Tetraacyldisaccharide 4'-kinase, gene lpxK (SeAg_B0991), UniProt B5F168, EC 2.7.1.130
  a lipid A disaccharide + ATP = a lipid IVA + ADP + H(+) [RHEA:67840]
  Function: Transfers the gamma-phosphate of ATP to the 4'-position of a tetraacyldisaccharide 1-phosphate intermediate (termed DS-1-P) to form tetraacyldisaccharide 1,4'-bis-phosphate (lipid IVA).
  Evidence for the pathway: by sequence model
